Cops4: innate immunity interactions
Curated in InnateDB. Organism: Mus musculus.

CUL1 interacts with Cops4 (physical association). affinity chromatography technology, fibroblast, embryonic fibroblast cell line, PMID 11337588